NCS6 (SGD:S000003179)
Organism: Saccharomyces cerevisiae S288C
Type: Gene Ontology causal activity model

Annotated activities:
- NCS6 acts in tRNA wobble uridine modification [PMID 18755837]
- NCS6 acts in protein urmylation [PMID 14551258]
- NCS6 acts in tRNA wobble position uridine thiolation [PMID 19151091]
- NCS6 has tRNA binding [PMID 19145231]
- NCS6 has zinc ion binding [PMID 30358795]
Other statements:
- NCS6 (located in cytosol) [PMID 18664566]
- NCS6 (located in mitochondrion) [PMID 14562095]